MNXR173045: 2,3-Dihydroxy-3-methylbutanoate:NADP+ oxidoreductase (isomerizing), chloroplast

Reaction: (2S)-2-acetolactate + H(+) + NADPH = NADP(+) + (2R)-2,3-dihydroxy-3-methylbutanoate
Mass and charge balanced.
Compounds:
- (2S)-2-acetolactate (MNXM1103847; chebi:58476), C5H7O4, charge -1, SMILES CC(=O)[C@](C)(O)C(=O)[O-]
- H(+) (MNXM1; mnx:PROTON), H, charge 1, SMILES [H+]
- NADPH (MNXM738702; chebi:57783), C21H26N7O17P3, charge -4, SMILES NC(=O)C1=CN([C@@H]2O[C@H](COP(=O)([O-])OP(=O)([O-])OC[C@H]3O[C@@H](N4C=NC5=C4N=CN=C5N)[C@H](OP(=O)([O-])[O-])[C@@H]3O)[C@@H](O)[C@H]2O)C=CC1
- NADP(+) (MNXM5; chebi:58349), C21H25N7O17P3, charge -3, SMILES NC(=O)C1=CC=C[N+]([C@@H]2O[C@H](COP(=O)([O-])OP(=O)([O-])OC[C@H]3O[C@@H](N4C=NC5=C4N=CN=C5N)[C@H](OP(=O)([O-])[O-])[C@@H]3O)[C@@H](O)[C@H]2O)=C1
- (2R)-2,3-dihydroxy-3-methylbutanoate (MNXM734; chebi:49072), C5H9O4, charge -1, SMILES CC(C)(O)[C@@H](O)C(=O)[O-]
EC numbers: 1.1.1.383 (ketol-acid reductoisomerase [NAD(P)(+)]); 1.1.1.86 (ketol-acid reductoisomerase (NADP(+)))

The same reaction in each source database:
- BiGG DMORh (2,3-Dihydroxy-3-methylbutanoate:NADP+ oxidoreductase (isomerizing), chloroplast): (R)-2,3-Dihydroxy-3-methylbutanoate + Nicotinamide adenine dinucleotide phosphate = (S)-2-Acetolactate + H+ + Nicotinamide adenine dinucleotide phosphate - reduced
- BiGG KARA1 (Ketol-acid reductoisomerase (2,3-dihydroxy-3-methylbutanoate)): (S)-2-Acetolactate + H+ + Nicotinamide adenine dinucleotide phosphate - reduced = (R)-2,3-Dihydroxy-3-methylbutanoate + Nicotinamide adenine dinucleotide phosphate
- BiGG KARA1im (Acetohydroxy acid isomeroreductase mitochondrial): (R)-2,3-Dihydroxy-3-methylbutanoate + Nicotinamide adenine dinucleotide phosphate = (S)-2-Acetolactate + H+ + Nicotinamide adenine dinucleotide phosphate - reduced
- KEGG R03051 (2,3-dihydroxy-3-methylbutanoate:NADP+ oxidoreductase (isomerizing)): 2-Acetolactate + NADPH + H+ <=> 2,3-Dihydroxy-3-methylbutanoate + NADP+
- KEGG R04439 ((R)-2,3-dihydroxy-3-methylbutanoate:NADP+ oxidoreductase (isomerizing)): (R)-2,3-Dihydroxy-3-methylbutanoate + NADP+ <=> (S)-2-Acetolactate + NADPH + H+
- MetaCyc ACETOLACTREDUCTOISOM-RXN ((R)-2,3-dihydroxy-3-methylbutanoate:NADP+ oxidoreductase (isomerizing)): (2R)-2,3-dihydroxy-3-methylbutanoate + NADP+ <= (S)-2-acetolactate + NADPH + H+
- Rhea 22068: (2R)-2,3-dihydroxy-3-methylbutanoate + NADP(+) = (2S)-2-acetolactate + NADPH + H(+)
- SABIO-RK 2897: H+ + NADPH + 2-Acetolactate = NADP+ + 2,3-Dihydroxy-3-methylbutanoate
- SABIO-RK 4125: NADP+ + (R)-2,3-Dihydroxy-3-methylbutanoate = H+ + NADPH + (S)-2-Acetolactate
- ModelSEED rxn02186 (2,3-Dihydroxy-3-methylbutanoate:NADP+ oxidoreductase (isomerizing); (isomerizing); KARA1i; Ketol-acid reductoisomerase; R03051; acetohydroxyacidisomeroreductase): NADPH + H+ + ALCTT = NADP + 2,3-Dihydroxy-isovalerate
- ModelSEED rxn15466 ((R)-2,3-Dihydroxy-3-methylbutanoate:NADP+ oxidoreductase (isomerizing); 2,3-Dihydroxy-3-methylbutanoate:NADP+ oxidoreductase (isomerizing); R04439; acetohydroxy acid isomeroreductase; ketol-acid reductoisomerase (2,3-dihydroxy-3-methylbutanoate)): NADP + (R)-2,3-Dihydroxy-3-methylbutanoate = NADPH + H+ + (S)-2-Acetolactate
- ModelSEED rxn19027 (acetohydroxy acid reductoisomerase; (R)-2,3-dihydroxy-3-methylbutanoate:NADP+ oxidoreductase (isomerizing); 2-hydroxy-3-keto acid reductoisomerase; ACETOLACTREDUCTOISOM-RXN.c; acetohydroxy acid isomeroreductase; acetolactate reductoisomerase; alpha-keto-beta-hydroxylacyl reductoisomerase; dihydroxyisovalerate (isomerizing) dehydrogenase; dihydroxyisovalerate dehydrogenase (isomerizing); isomeroreductase; ketol acid reductoisomerase; ketol-acid reductoisomerase; reductoisomerase): NADP + DIOH-ISOVALERATE = NADPH + H+ + (S)-2-Acetolactate
- ModelSEED rxn27663 (acetohydroxy acid reductoisomerase; (R)-2,3-dihydroxy-3-methylbutanoate:NADP+ oxidoreductase (isomerizing); 2-hydroxy-3-keto acid reductoisomerase; ACETOLACTREDUCTOISOM-RXN.d; acetohydroxy acid isomeroreductase; acetolactate reductoisomerase; alpha-keto-beta-hydroxylacyl reductoisomerase; dihydroxyisovalerate (isomerizing) dehydrogenase; dihydroxyisovalerate dehydrogenase (isomerizing); isomeroreductase; ketol acid reductoisomerase; ketol-acid reductoisomerase; reductoisomerase): NADP + DIOH-ISOVALERATE = NADPH + H+ + (S)-2-Acetolactate
- ModelSEED rxn30402 (acetohydroxy acid isomeroreductase, mitochondrial; (R)-2,3-Dihydroxy-3-methylbutanoate:NADP+ oxidoreductase (isomerizing); 2,3-Dihydroxy-3-methylbutanoate:NADP+ oxidoreductase (isomerizing); KARA1im; acetohydroxy acid isomeroreductase; ketol-acid reductoisomerase (2,3-dihydroxy-3-methylbutanoate)): NADPH + H+ + (S)-2-Acetolactate = NADP + (R)-2,3-Dihydroxy-3-methylbutanoate
- ModelSEED rxn30594 (ACETOLACTREDUCTOISOM-RXN; reac_139): NADPH + H+ + ALCTT = NADP + DIOH-ISOVALERATE
- ModelSEED rxn32271 (Ketol-acid reductoisomerase; (isomerizing); 2,3-Dihydroxy-3-methylbutanoate:NADP+ oxidoreductase (isomerizing); KARA1i; acetohydroxyacidisomeroreductase; rxn132_p): NADPH + H+ + ALCTT = NADP + 2,3-Dihydroxy-isovalerate
- ModelSEED rxn33637 (2,3-Dihydroxy-3-methylbutanoate:NADP+ oxidoreductase (isomerizing); (isomerizing); KARA1i; Ketol-acid reductoisomerase; acetohydroxyacidisomeroreductase; rxn746_m): NADPH + H+ + ALCTT = NADP + 2,3-Dihydroxy-isovalerate
- ModelSEED rxn35351 (2,3-Dihydroxy-3-methylbutanoate:NADP+ oxidoreductase (isomerizing), chloroplast; (R)-2,3-Dihydroxy-3-methylbutanoate:NADP+ oxidoreductase (isomerizing); 2,3-Dihydroxy-3-methylbutanoate:NADP+ oxidoreductase (isomerizing); R_DMORh; acetohydroxy acid isomeroreductase; ketol-acid reductoisomerase (2,3-dihydroxy-3-methylbutanoate)): NADPH + H+ + (S)-2-Acetolactate = NADP + (R)-2,3-Dihydroxy-3-methylbutanoate
- VMH KARA1: Nicotinamide adenine dinucleotide phosphate + (R)-2,3-Dihydroxy-3-methylbutanoate => Nicotinamide adenine dinucleotide phosphate - reduced + h + (S)-2-Acetolactate
